Pathway: urea degradation
Organism: Laribacter hongkongensis (strain HLHK9)

Class: Nitrogen metabolism

Sub-pathway: CO(2) and NH(3) from urea (urease route)
Step 1 of 1: Urease subunit gamma, gene ureA (LHK_01035), UniProt C1D5Z6, EC 3.5.1.5
  urea + 2 H2O + H(+) = hydrogencarbonate + 2 NH4(+) [RHEA:20557]
  Location: Cytoplasm
  Evidence for the pathway: by sequence model
Step 1 of 1: Urease subunit alpha, gene ureC (LHK_01037), UniProt C1D5Z8, EC 3.5.1.5
  urea + 2 H2O + H(+) = hydrogencarbonate + 2 NH4(+) [RHEA:20557]
  Cofactors: Ni cation
  Location: Cytoplasm
  Evidence for the pathway: by sequence model
